Organism: Homo sapiens

Regulation collected from pathway and interaction resources:
- MYC (Myc proto-oncogene protein) regulates transcription of [this gene product] [HTRIdb; PMID 18414489]
- 46861545 activates [this gene product] [SIGNOR; PMID 16891467]
- Binding partners, no direction known: SLC14A2 [HuRI, IntAct; PMID 32296183]

Intercellular roles and location: intracellular, receptor, transmembrane

Target: TMEM97
Identifier: Q5BJF2
Protein name: Sigma intracellular receptor 2